Ankrd2 (ankyrin repeat domain 2)
Mus musculus, PhosphoSitePlus regulatory sites

Protein type: Contractile
UniProt: Q9WV06

Modified sites with a known effect (1):
- S68 phosphorylation: QERVRKTsLDLRREI | process: cell differentiation, inhibited | note: inhibits muscle differentiation | PMID 21737686
